Ortholog: inhibin beta B chain
KEGG ortholog K22687
Symbol: INHBB

[Pathways]
Cytokine-cytokine receptor interaction (map04060)
TGF-beta signaling pathway (map04350)
Signaling pathways regulating pluripotency of stem cells (map04550)
map04900 (map04900)

[Functional classification]
KEGG Orthology (KO) > Brite Hierarchies > Protein families: signaling and cellular processes > Cytokines and neuropeptides
Cytokines and neuropeptides > Cytokines > Transforming growth factors (RSTK binding)

[Genes in model organisms]
Homo sapiens (human): INHBB
Mus musculus (house mouse): Inhbb
Drosophila melanogaster (fruit fly): Actbeta
Rattus norvegicus (rat): Inhbb
Danio rerio (zebrafish): 100329520, 101887111, inhbb

[References]
Feng ZM et al. Characterization and regulation of testicular inhibin beta-subunit mRNA. Mol Endocrinol 3:939-48 (1989) PMID:2739657
